MNXR147964: L-histidinol:NAD+ oxidoreductase

Reaction: NADH (MNXM10) + H(+) (MNXM1) + L-histidinal (MNXM735455) = L-histidinol (MNXM1281) + NAD(+) (MNXM8)
Mass and charge balanced.
Compounds:
- NADH (MNXM10; chebi:57945), C21H27N7O14P2, charge -2, SMILES NC(=O)C1=CN([C@@H]2O[C@H](COP(=O)([O-])OP(=O)([O-])OC[C@H]3O[C@@H](N4C=NC5=C4N=CN=C5N)[C@H](O)[C@@H]3O)[C@@H](O)[C@H]2O)C=CC1
- H(+) (MNXM1; mnx:PROTON), H, charge 1, SMILES [H+]
- L-histidinal (MNXM735455; chebi:64802), C6H10N3O, charge 1, SMILES [NH3+][C@H](C=O)CC1=CNC=N1
- L-histidinol (MNXM1281; chebi:57699), C6H12N3O, charge 1, SMILES [NH3+][C@H](CO)CC1=CNC=N1
- NAD(+) (MNXM8; chebi:57540), C21H26N7O14P2, charge -1, SMILES NC(=O)C1=CC=C[N+]([C@@H]2O[C@H](COP(=O)([O-])OP(=O)([O-])OC[C@H]3O[C@@H](N4C=NC5=C4N=CN=C5N)[C@H](O)[C@@H]3O)[C@@H](O)[C@H]2O)=C1
EC numbers: 1.1.1.23 (histidinol dehydrogenase)

The same reaction in each source database:
- KEGG R03012 (L-histidinol:NAD+ oxidoreductase): L-Histidinol + NAD+ <=> L-Histidinal + NADH + H+
- MetaCyc HISTOLDEHYD-RXN: histidinol + NAD+ <=> H+ + histidinal + NADH
- Rhea 33799: L-histidinol + NAD(+) = L-histidinal + NADH + H(+)
- ModelSEED rxn02159 (L-Histidinol:NAD+ oxidoreductase; Histidinol dehydrogenase; R03012): NAD + L-Histidinol = NADH + H+ + L-Histidinal
- ModelSEED rxn19896 (Histidinol dehydrogenase; HISTOLDEHYD-RXN.d; L-Histidinol:NAD+ oxidoreductase): NAD + L-Histidinol = NADH + H+ + L-Histidinal
- VMH HISTDOX: Nicotinamide adenine dinucleotide + L-Histidinol => h + Nicotinamide adenine dinucleotide - reduced + L-Histidinal
